# PDIK1L+STK35
Organism: Homo sapiens
Identifier: complex of Q8N165_Q8TDR2

Regulation collected from pathway and interaction resources:
1. CTDSPL2 (CTD small phosphatase-like protein 2) activates PDIK1L+STK35 [SIGNOR; PMID 35021089]

Intercellular roles and location: intracellular, receptor